Thyroid hormone synthesis, Decreased leads to Reduction, Plasma 17beta-estradiol concentrations
Key event relationship 1768, AOP-Wiki
Upstream event: Thyroid hormone synthesis, Decreased
Downstream event: Reduction, Plasma 17beta-estradiol concentrations

Taxa (evidence): fish

Part of:
- Inhibition of thyroid peroxidase leading to impaired fertility in fish (AOP 271)